SUP3 (SGD:S000006785)
Organism: Saccharomyces cerevisiae S288C
Type: Gene Ontology causal activity model

Annotated activities:
- SUP3 acts in translational elongation [curator inference: PMID 9023104]
- SUP3 has triplet codon-amino acid adaptor activity [match to sequence model: PMID 9023104]
Other statements:
- SUP3 (located in cytosol) [curator inference: PMID 9023104]